MNXR133356: 1-aminocyclopropane-1-carboxylate synthase

Reaction: 2-oxobutanoate + dimethyl sulfide + NH4(+) = S-methyl-L-methionine
Not balanced or not checked.
Compounds:
- 2-oxobutanoate (MNXM159; chebi:16763), C4H5O3, charge -1, SMILES CCC(=O)C(=O)[O-]
- dimethyl sulfide (MNXM444; chebi:17437), C2H6S, charge 0, SMILES CSC
- NH4(+) (MNXM729302; chebi:28938), H4N, charge 1, SMILES [H][N+]([H])([H])[H]
- S-methyl-L-methionine (MNXM681265; chebi:58252), C6H14NO2S, charge 1, SMILES C[S+](C)CC[C@H]([NH3+])C(=O)[O-]
EC numbers: 4.4.1.14 (1-aminocyclopropane-1-carboxylate synthase)

The same reaction in each source database:
- SABIO-RK 7299: S-Methyl-L-methionine = NH3 + 2-Oxobutyrate + Dimethyl sulfide
